# (Gal)1 (GlcNAc)5 (Man)4
KEGG glycan G00483

[Properties]
- Mass: 1844.7
- Composition: (Gal)1 (GlcNAc)5 (Man)4
